Pathway: L-proline biosynthesis
Organism: Paramagnetospirillum magneticum (strain ATCC 700264 / AMB-1) (Magnetospirillum magneticum)

Class: Amino-acid biosynthesis

Sub-pathway: L-glutamate 5-semialdehyde from L-glutamate
Step 1 of 2: Glutamate 5-kinase, gene proB (amb4080), UniProt Q2VZU1, EC 2.7.2.11
  L-glutamate + ATP = L-glutamyl 5-phosphate + ADP [RHEA:14877]
  Location: Cytoplasm
  Function: Catalyzes the transfer of a phosphate group to glutamate to form L-glutamate 5-phosphate.
  Evidence for the pathway: by sequence model
Step 2 of 2: Gamma-glutamyl phosphate reductase, gene proA (amb4082), UniProt Q2VZT9, EC 1.2.1.41
  L-glutamate 5-semialdehyde + phosphate + NADP(+) = L-glutamyl 5-phosphate + NADPH + H(+) [RHEA:19541]
  Location: Cytoplasm
  Evidence for the pathway: by sequence model
